EC 2.7.7.41, phosphatidate cytidylyltransferase (SABIO-RK enzyme)
Other names: CTP:phosphatidate cytidylyltransferase; CDP diglyceride pyrophosphorylase; CDP-diacylglycerol synthase; CDP-diacylglyceride synthetase; cytidine diphosphoglyceride pyrophosphorylase; phosphatidate cytidyltransferase; phosphatidic acid cytidylyltransferase; CTP:1,2-diacylglycerophosphate-cytidyl transferase; CTP-diacylglycerol synthetase; DAG synthetase; CDP-DG
Class: Transferases > Transferring phosphorous-containing groups > Nucleotidyltransferases

Reactions measured:
- CTP + 1,2-Diacyl-sn-glycerol 3-phosphate <-> Diphosphate + CDP-1,2-diacylglycerol
- dCTP + 1,2-Diacyl-sn-glycerol 3-phosphate <-> Diphosphate + dCDPdiacylglycerol